Kinase: STK16 (serine/threonine kinase 16)
Species: Oryctolagus cuniculus
Database: PhosphoSitePlus kinase-substrate dataset
Notation: residue and position, then seven residues on each side, with modifiable residues in lower case

Substrates (1):
- SLN (sarcolipin): T5 ___MERStRELCLNF in Sarcolipin (in vivo, human kinase)
